Curated chemical-gene interactions, Comparative Toxicogenomics Database
Organism: Cyprinus carpio

The compound results in decreased expression of mRNA:
- CXCR1 (PMID 18977430)

Compound: endomorphin 2 (MeSH C105294)
